Regulon: NarP regulon
Species: Shewanella putrefaciens CN-32
Database: RegPrecise 3
Biological process: Nitrate and nitrite respiration
Effector: Nitrite; Nitrate
Regulator family: LuxR
Regulator locus tag: Sputcn32_0683
Regulog: NarP - Shewanellaceae
Regulator type: Transcription factor
Regulation mode: activator (repressor)
Size: 35 genes in 16 operons
Method: comparative genomics reconstruction; positions are relative to the first gene's start codon

Regulated operons:
- napE2-napD2-napA2-napB2-napC2. Site: TACCGATTTGGAGGTA at -145 (score 4.4). Genes: napE2 (Sputcn32_1901): Periplasmic nitrate reductase component NapE; napD2 (Sputcn32_1902): Periplasmic nitrate reductase component NapD; napA2 (Sputcn32_1903): Periplasmic nitrate reductase precursor (EC 1.7.99.4); napB2 (Sputcn32_1904): Nitrate reductase cytochrome c550-type subunit; napC2 (Sputcn32_1905): Cytochrome c-type protein NapC.
- SO3141. Site: TACCTCTAAAGTAATA at -219 (score 4.9). Genes: SO3141 (Sputcn32_2507): Nonaheme cytochrome c lipoprotein.
- narQ-narP. Site: TACCTCTTAGGAGGTA at -162 (score 5.2). Genes: narQ (Sputcn32_0684): Nitrate/nitrite sensor protein NarQ (EC 2.7.3.-); narP (Sputcn32_0683): Nitrate/nitrite response regulator protein NarP, LuxR family.
- ompW. Sites: TAACCCTTACTAGGTG at -242 (score 4.1); TACCTATAAGTGGGTA at -132 (score 4.6). Genes: ompW (Sputcn32_1392): Outer membrane protein W precursor.
- SO3058-SO3057-SO3056. Site: TACCTCTTTTTAGGTG at -77 (score 4.5). Genes: SO3058 (Sputcn32_2432): Flavocytochrome c, flavin subunit; SO3057 (Sputcn32_2431): Phenylalanine/histidine ammonia-lyase family protein; SO3056 (Sputcn32_2430): Flavocytochrome c, heme submit.
- omp35. Site: TACCTCTTAAGTAGTA at -256 (score 5.1). Genes: omp35 (Sputcn32_0781): Outer membrane porin, predicted.
- fccA. Site: TAACCCTTATTAAGTA at -42 (score 4.7). Genes: fccA (Sputcn32_0905): Fumarate reductase flavoprotein subunit (EC 1.3.99.1).
- napD-napA-napG-napH-napB. Site: TACCTCTTGTGAGGTA at -116 (score 4.9). Genes: napD (Sputcn32_3147): Periplasmic nitrate reductase component NapD; napA (Sputcn32_3148): Periplasmic nitrate reductase precursor (EC 1.7.99.4); napG (Sputcn32_3149): Periplasmic nitrate reductase, ferredoxin-type protein NapG; napH (Sputcn32_3150): Periplasmic nitrate reductase, polyferredoxin NapH; napB (Sputcn32_3151): Nitrate reductase cytochrome c550-type subunit.
- omcA. Site: TACCCCTAAAGAAATA at -180 (score 5.1). Genes: omcA (Sputcn32_1479): Surface localized decaheme cytochrome c lipoprotein, OmcA.
- SO3059. Site: CACCTAAAAAGAGGTA at -104 (score 4.2). Genes: SO3059 (Sputcn32_2433): Predicted transcriptional activator.
- mtrF. Site: TACCACTTTATAAGTA at -77 (score 4.9). Genes: mtrF (Sputcn32_1380): Decaheme cytochrome c MtrF.
- moaA-moaC-moaD-moaE-modA-modB-modC. Site: TACCTGTTTAGGGGTA at -134 (score 4.8). Genes: moaA (Sputcn32_0389): Molybdenum cofactor biosynthesis protein MoaA; moaC (Sputcn32_0390): Molybdenum cofactor biosynthesis protein MoaC; moaD (Sputcn32_0391): Molybdenum cofactor biosynthesis protein MoaD; moaE (Sputcn32_0392): Molybdenum cofactor biosynthesis protein MoaE; modA (Sputcn32_0393): Molybdenum ABC transporter, substrate-binding protein (TC 3.A.1.8.1); modB (Sputcn32_0394): Molybdenum ABC transporter, permease protein (TC 3.A.1.8.1); modC (Sputcn32_0395): Molybdenum ABC transporter, ATP-binding protein (TC 3.A.1.8.1).
- crp. Site: TAACTCGACAGAGTTA at -217 (score 3.7). Genes: crp (Sputcn32_0652): Cyclic AMP receptor protein, transcriptional regulator Crp.
- nrfA. Site: TACCTCCTAAGAGGTA at -95 (score 5.2). Genes: nrfA (Sputcn32_0685): Nitrite reductase, cytochrome c(552) (EC 1.7.2.2).
- dnrN. Site: TACTCCCTAAGGAATA at -137 (score 4.6). Genes: dnrN (Sputcn32_3576): Nitric oxide-dependent regulator DnrN.
- mtrC-mtrA-mtrB. Site: TACCTCTTTAGAAATA at -204 (score 5.2). Genes: mtrC (Sputcn32_1478): Surface localized decaheme cytochrome c lipoprotein, MtrC; mtrA (Sputcn32_1477): Periplasmic decaheme cytochrome c, MtrA; mtrB (Sputcn32_1476): Outer membrane protein, MtrB.
